Glucose monomycolate
KEGG compound C22855
Also called: GMM

[Properties]
* Formula: C16H28O8R(R1)

[Reactions]
* Trehalose monomycolate + D-Glucose <=> alpha,alpha-Trehalose + Glucose monomycolate (R13280, EC 2.3.1.-)

[Pathways]
* Mycolic acid biosynthesis (map00074)
* Metabolic pathways (map01100)

[Modules]
* Mycolic acid biosynthesis, meromycolic acid + alpha-carboxyacyl-CoA + trehalose => TMM => TDM/mAGP/GMM (M00887)

[Comment]
* Generic compound in reaction hierarchy
* R = alpha-branch chain
* R1 = meromycolic chain

[Cross-references]
* PubChem: 497620208
